Organism: Mus musculus
Source: TRRUST v2
Content: regulatory links found by sentence-based text mining and checked by hand

Activated targets (2):
- Nr3c1 (nuclear receptor subfamily 3, group C, member 1): PMID 11893729
- Hoxb1 (homeobox B1): PMID 16675951

Transcription factor: Pias2 (protein inhibitor of activated STAT 2)
